Curated chemical-gene interactions, Comparative Toxicogenomics Database
Organism: Mus musculus

The compound results in decreased phosphorylation of protein:
- Egfr, Mapk1, Mapk3 (PMID 26537528)
- Akt1, Bad (PMID 30884126)

The compound results in decreased expression of protein:
- Bcl2, Ccna2, Ccne1 (PMID 30884126)
- Ccnd1, Ptgs2 (PMID 26537528)

The compound results in increased expression of protein:
- Bak1, Cdkn1a (PMID 30884126)
- Cdkn1b (PMID 26537528)

The compound results in increased cleavage of protein:
- Casp3 (PMID 30884126)

Interactions in context:
- the compound inhibits the reaction [Dinoprostone results in increased phosphorylation of AKT1 protein] (PMID 30884126)
- the compound inhibits the reaction [Dinoprostone results in increased expression of CCND1 protein] (PMID 30884126)
- Tetradecanoylphorbol Acetate inhibits the reaction [the compound results in decreased expression of CCND1 protein] (PMID 26537528)
- Tetradecanoylphorbol Acetate inhibits the reaction [the compound results in increased expression of CDKN1B protein] (PMID 26537528)
- Tetradecanoylphorbol Acetate inhibits the reaction [the compound results in decreased phosphorylation of MAPK1 protein] (PMID 26537528)
- Tetradecanoylphorbol Acetate inhibits the reaction [the compound results in decreased phosphorylation of MAPK3 protein] (PMID 26537528)
- Tetradecanoylphorbol Acetate inhibits the reaction [the compound results in decreased expression of PTGS2 protein] (PMID 26537528)

Effects on cell and tissue processes:
- the compound results in increased apoptotic process, in Mouth, Tumor Cells, Cultured (PMID 30884126)
- the compound results in decreased cell population proliferation, in Mouth, Tumor Cells, Cultured (PMID 26537528)
- Tetradecanoylphorbol Acetate inhibits the reaction [the compound results in decreased cell population proliferation], in Mouth, Tumor Cells, Cultured (PMID 26537528)

Compound: taiwanin C (MeSH C467766)
